Relations of Homo sapiens LDHB in PhosphoSitePlus, through Pathway Commons

LDHB has its phosphorylation controlled by AURKA [PMID 21712546, 27281782, 31804482].